tRNA 2'-phosphotransferase (TPT1, YOL102C, UniProt Q12272)

Organism: Saccharomyces cerevisiae S288C
EC: 2.7.1.160
General function: Involved in transferase activity, transferring phosphorus-containing groups
Specific function: Catalyzes the last step of tRNA splicing, the transfer of the splice junction 2'-phosphate from ligated tRNA to NAD to produce ADP-ribose 1''-2'' cyclic phosphate

Metabolites
NAD; ADP-ribose 1"-2" cyclic phosphate; Niacinamide

Gene Ontology
Function: catalytic activity; transferase activity; transferase activity, transferring phosphorus-containing groups
Process: RNA splicing; RNA splicing, via endonucleolytic cleavage and ligation; tRNA splicing, via endonucleolytic cleavage and ligation; metabolic process; macromolecule metabolic process; cellular macromolecule metabolic process; RNA metabolic process; RNA processing

References
PMID 7502582, PMID 9169874, PMID 9148937, PMID 9915792, PMID 14562106